Allocryptopine (cpd01444) in ModelSEED biochemistry

formula C21H23NO5, charge 0, mass 369.0; SMILES COc1ccc2c(c1OC)CN(C)CCc1cc3c(cc1C(=O)C2)OCO3; InChIKey HYBRYAPKQCZIAE-UHFFFAOYSA-N

Synonyms: 3,4-dimethoxy-6-methyl-5,7,8,15-tetrahydrobenzo[c][1,3]benzodioxolo[5,6-g]azecin-14(6H)-one; 5,7,8,15-Tetrahydro-3,4-dimethoxy-6-methyl(1,3)benzodioxolo(5,6-e)(2)benzazecin-14(6H)-one; Thalictrimine; alpha-Allocryptopine; alpha-Fagarine; beta-Homochelidonine

KEGG C02134; MetaCyc ALLOCRYPTOPINE; ChEBI 17390

Formed in:
- NADPH + O2 + (S)-N-Methylcanadine => H2O + NADP + Allocryptopine (rxn02715, EC 1.14.13.37)
- O2 + (S)-N-Methylcanadine + Reduced flavin <=> H2O + 2 H+ + Allocryptopine + Flavin (rxn42626, EC 1.14.14.97)
- O2 + (S)-N-Methylcanadine + reduced [NADPH--hemoprotein reductase] <=> H2O + 2 H+ + Allocryptopine + oxidized [NADPH--hemoprotein reductase] (rxn49564)
Consumed in:
- O2 + Allocryptopine + Reduced flavin <=> H2O + H+ + Flavin + 6-hydroxy-allocryptopine (rxn42009)